CEACAM3
Type: protein
Organism: Homo sapiens
Identifier: P40198
Protein name: Cell adhesion molecule CEACAM3

Curated causal relations that act on it:
PTPRJ (Receptor-type tyrosine-protein phosphatase eta) down-regulates the activity of CEACAM3 by dephosphorylation.
  Evidence (PMID 35850306; Homo sapiens): We also determined that recombinant PTPRJ directly dephosphorylates the cytoplasmic tyrosine residues of purified full-length CEACAM3 and recognizes synthetic CEACAM3-derived phospho-peptides as substrates. We show depletion of PTPRJ results in a gain-of-function phenotype, while overexpression of a constitutively active PTPRJ phosphatase strongly reduces bacterial uptake via CEACAM3.